Data on one enzyme class from the literature (BRENDA) (part 2 of 5)
Reaction: An acetic ester + H2O = an alcohol + acetate

Substrates and products (continued):
- acetylated hemicellulose + H2O -> ? + acetate (the best substrate of the enzyme is 3-O-acetylated Xylp residue followed by 4-O-acetylated Xylp residue with a free vicinal hydroxyl group); Trichoderma reesei [Biely 2014]
- acetylglucuronoxylan + H2O -> glucuronoxylan + acetate (the enzyme deacetylates singly and doubly acetylated xylopyranosyl residues in the polymer to such an extent that it results in the polymer precipitation); Podospora anserina [Puchart 2015]
- acetylhemicellulose + H2O -> hemicellulose + acetate; Trichoderma reesei [Poutanen 1988]
- acetylxylan + H2O -> ?; Talaromyces purpureogenus, Aspergillus niger, Bacillus pumilus, Fibrobacter succinogenes, Fibrobacter succinogenes S85, Rhodotorula mucilaginosa, Schizophyllum commune, Streptomyces olivochromogenes, Streptomyces lividans, Aspergillus oryzae, Orpinomyces sp., Meyerozyma guilliermondii, Meyerozyma guilliermondii NRRL Y-17257 [Egana 1996, Kormelink 1993, Degrassi 1998, McDermid 1990, Lee 1987, Biely 1988, Johnson 1988, Dupont 1996, Tenkanen 1995, Blum 1999, Basaran 2000]
- acetylxylan + H2O -> xylan + acetate (60°C, pH 6, acetyl xylan esterase (acetate-releasing) activity on birchwood xylan); Streptomyces sp. [Chungool 2008]
- alpha,alpha-trehalose + vinyl acetate -> ? + vinyl alcohol; Cellvibrio japonicus [Topakas 2010]
- alpha-naphthyl acetate + H2O -> alpha-naphthol + acetate; Talaromyces purpureogenus, Fibrobacter succinogenes, Trichoderma reesei, Aspergillus oryzae [Egana 1996, McDermid 1990, Poutanen 1988, Tenkanen 1995]
- alpha-naphthyl acetate + H2O -> alpha-naphthol + acetate (15 min, 50°C, pH 6.5); Streptomyces sp. [Chungool 2008]
- alpha-naphthyl acetate + H2O -> alpha-naphthol + acetate (EST1, non-denaturating PAGE, pH7.4; product: zymogram analyses using Fast Blue PR salt); Kluyveromyces marxianus, Kluyveromyces marxianus CBS 1553 [Monti 2008]
- apigenin 7-O-(6-O-malonylglucoside) + H2O -> ?; Petroselinum crispum [Matern 1983]
- arabinogalactan + H2O -> ?; Populus trichocarpa [Gou 2012]
- astragaloside I + H2O -> astragaloside IV + ? (product: i.e. 3-O-beta-D-xylopyranosyl-6-O-beta-D-glucopyranosyl-cycloastragenol); Lichtheimia corymbifera, Lichtheimia corymbifera AS2 [Zhou 2014]
- astragaloside II + H2O -> astragaloside IV + ? (product: i.e. 3-O-beta-D-xylopyranosyl-6-O-beta-D-glucopyranosyl-cycloastragenol); Lichtheimia corymbifera, Lichtheimia corymbifera AS2 [Zhou 2014]
- beta-naphthyl acetate + H2O -> beta-naphthol + acetate; Cymbopogon martinii [Dubey 2003]
- beta-naphthyl acetate + H2O -> beta-naphthol + acetate (sucrose density gradient cell fractions from Hep-G2 and RINm5F cells, pH 8; product: SDS-PAGE and in gel-zymography); Homo sapiens [Ilhan 2008]
- birchwood xylan + H2O -> ?; Populus trichocarpa [Gou 2012]
- bovine submaxillary mucin + H2O -> deacetylated bovine submaxillary mucin + acetate; Alphacoronavirus [Lin 2000]
- cellobiose + vinyl acetate -> ? + vinyl alcohol; Acetivibrio thermocellus, Cellvibrio japonicus [Topakas 2010]
- cellobiose octaacetate + H2O -> ? (low activity); Aspergillus niger [Altaner 2003]
- cellulose acetate + H2O -> cellulose + acetate; Sinorhizobium meliloti [Oh 2018, Oh 2016]
- cellulose acetate + H2O -> cellulose + acetate (also in form of acetylated starch, water-soluble and water-insoluble substrate, specific for acetyl substituents at the C2- and C3-positions, C6-acetyl is not hydrolyzed); Aspergillus niger [Altaner 2003]
- cephalosporin C + H2O -> deacetylated cephalosporin C + acetate; Citrus sinensis [Pasta 2004]
- cephalosporin C + H2O -> deacetylcephalosporin C + acetate; Thermotoga maritima [Levisson 2012]
- chlorogenic acid + H2O -> ?; Aspergillus niger [Schoebel 1980]
- D-galactose + vinyl acetate -> ? + vinyl alcohol (isozyme CE2B shows 22% transacetylation conversion, isozyme CE2A shows 48% transacetylation conversion); Cellvibrio japonicus [Topakas 2010]
- D-galactose + vinyl acetate -> ? + vinyl alcohol (isozyme CE2B shows 89% transacetylation conversion); Acetivibrio thermocellus [Topakas 2010]
- D-glucopyranosyl beta-(1,3)-xylopyranoside + vinyl acetate -> ? + vinyl alcohol; Acetivibrio thermocellus, Cellvibrio japonicus [Topakas 2010]
- D-glucopyranosyl beta-(1,4)-xylopyranoside + vinyl acetate -> ? + vinyl alcohol; Acetivibrio thermocellus, Cellvibrio japonicus [Topakas 2010]
- D-glucose + vinyl acetate -> 6-O-acetyl-D-glucopyranose + vinyl alcohol (isozyme CE2B shows 31% transacetylation conversion, isozyme CE2A shows 25% transacetylation conversion); Cellvibrio japonicus [Topakas 2010]
- D-glucose + vinyl acetate -> 6-O-acetyl-D-glucopyranose + vinyl alcohol (isozyme CE2B shows 86% transacetylation conversion); Acetivibrio thermocellus [Topakas 2010]
- D-glucose penta-acetate + H2O -> ?; Sinorhizobium meliloti [Oh 2018, Oh 2016]
- D-mannose + vinyl acetate -> 6-O-acetyl-D-mannopyranose + vinyl alcohol (isozyme CE2B shows 46% transacetylation conversion, isozyme CE2A shows 26% transacetylation conversion); Cellvibrio japonicus [Topakas 2010]
- D-mannose + vinyl acetate -> 6-O-acetyl-D-mannopyranose + vinyl alcohol (isozyme CE2B shows 71% transacetylation conversion); Acetivibrio thermocellus [Topakas 2010]
- D-xylopyranosyl beta-(1,4)-D-glucopyranoside + vinyl acetate -> ? + vinyl alcohol; Acetivibrio thermocellus, Cellvibrio japonicus [Topakas 2010]
- diacetin + H2O -> ?; Lactiplantibacillus plantarum [Oterholm 1972]
- ethyl acetate + H2O -> ethanol + acetate; Nocardia sp., Nocardia sp. LSU 169 [Eubanks 1974]
- ethyl acetate + H2O -> ethanol + acetate (25°C, 1 h, pH 7, 7 mM MgCl2, cell extracts); Wickerhamomyces anomalus [Kurita 2008]
- geranyl acetate + H2O -> geraniol + acetate; Cymbopogon martinii [Dubey 2003]
- glucose penta-acetate + H2O -> ? (high activity); Thermotoga maritima [Levisson 2012]
- glucose pentaacetate + H2O -> ?; Bacillus pumilus, Orpinomyces sp. [Degrassi 1998, Blum 1999]
- glucose pentaacetate + H2O -> ? (good substrate); Aspergillus niger [Altaner 2003]
- glycerol triacetate + H2O -> ?; Aspergillus niger, Lactiplantibacillus plantarum [Schoebel 1980, Oterholm 1972]
- isoamyl acetate + H2O -> isoamyl alcohol + acetate (25°C, 1 h, pH 7, 7 mM MgCl2, cell extracts); Wickerhamomyces anomalus [Kurita 2008]
- isoastragaloside I + H2O -> astragaloside IV + ? (product: i.e. 3-O-beta-D-xylopyranosyl-6-O-beta-D-glucopyranosyl-cycloastragenol); Lichtheimia corymbifera, Lichtheimia corymbifera AS2 [Zhou 2014]
- isoastragaloside II + H2O -> astragaloside IV + ? (product: i.e. 3-O-beta-D-xylopyranosyl-6-O-beta-D-glucopyranosyl-cycloastragenol); Lichtheimia corymbifera, Lichtheimia corymbifera AS2 [Zhou 2014]
- kojic acid + vinyl acetate -> 7-O-acetyl-kojic acid + vinyl alcohol (yield is 30.9%); Trichoderma reesei [Kremnicky 2004]
- malonylated isorhamnetin 3-O-glucoside + H2O -> ?; Petroselinum crispum [Matern 1983]
- methyl 2,3,4-O-triacetyl-beta-D-xylopyranoside + 3 H2O -> methyl beta-D-xylopyranoside + 3 acetate (all four acetylated derivatives of methyl beta-xylopyranoside are completely deacetylated after 24 h); Podospora anserina [Puchart 2015]
- methyl 2,3,4-O-triacetyl-beta-D-xylopyranoside + H2O -> methyl 3,4-O-diacetyl-beta-D-xylopyranoside + acetate; Podospora anserina [Puchart 2015]
- methyl 2,3-O-diacetyl-beta-D-xylopyranoside + 2 H2O -> methyl beta-D-xylopyranoside + 2 acetate (all four acetylated derivatives of methyl beta-xylopyranoside are completely deacetylated after 24 h); Podospora anserina [Puchart 2015]
- methyl 2,3-O-diacetyl-beta-D-xylopyranoside + H2O -> ?; Acetivibrio thermocellus, Cellvibrio japonicus [Topakas 2010]
- methyl 2,3-O-diacetyl-beta-D-xylopyranoside + H2O -> methyl 2-O-acetyl-beta-D-xylopyranoside + acetate; Podospora anserina [Puchart 2015]
- methyl 2,4-O-diacetyl-beta-D-xylopyranoside + 2 H2O -> methyl beta-D-xylopyranoside + 2 acetate (all four acetylated derivatives of methyl beta-xylopyranoside are completely deacetylated after 24 h); Podospora anserina [Puchart 2015]
- methyl 2,4-O-diacetyl-beta-D-xylopyranoside + H2O -> ?; Acetivibrio thermocellus, Cellvibrio japonicus [Topakas 2010]
- methyl 2-O-acetyl-beta-D-xylopyranosyl-(1->4)-beta-D-xylopyranosyl-(1->4)-beta-D-xylopyranoside + H2O -> methyl xylotriose + acetate; Podospora anserina [Puchart 2015]
- methyl 2-O-methyl-beta-D-glucopyranoside + vinyl acetate -> ? + vinyl alcohol; Acetivibrio thermocellus, Cellvibrio japonicus [Topakas 2010]
- methyl 3,4-O-diacetyl-beta-D-xylopyranoside + 2 H2O -> methyl beta-D-xylopyranoside + 2 acetate (all four acetylated derivatives of methyl beta-xylopyranoside are completely deacetylated after 24 h); Podospora anserina [Puchart 2015]
- methyl 3,4-O-diacetyl-beta-D-xylopyranoside + H2O -> ?; Acetivibrio thermocellus, Cellvibrio japonicus [Topakas 2010]
- methyl 3-O-acetyl-beta-D-xylopyranosyl-(1->4)-beta-D-xylopyranosyl-(1->4)-beta-D-xylopyranoside + H2O -> methyl xylotriose + acetate; Podospora anserina [Puchart 2015]
- methyl 4-O-acetyl-beta-D-xylopyranosyl-(1->4)-beta-D-xylopyranosyl-(1->4)-beta-D-xylopyranoside + H2O -> methyl xylotriose + acetate; Podospora anserina [Puchart 2015]
- methyl 4-O-methyl-alpha-D-glucopyranoside + vinyl acetate -> ? + vinyl alcohol; Acetivibrio thermocellus, Cellvibrio japonicus [Topakas 2010]
- methyl 6-O-acetyl-beta-D-glucopyranoside + H2O -> ?; Acetivibrio thermocellus, Cellvibrio japonicus [Topakas 2010]
- methyl acetate + H2O -> methanol + acetate; Nocardia sp., Nocardia sp. LSU 169 [Eubanks 1974]
- methyl alpha-D-glucopyranoside + vinyl acetate -> ? + vinyl alcohol; Acetivibrio thermocellus, Cellvibrio japonicus [Topakas 2010]
- methyl beta-D-glucopyranoside + vinyl acetate -> ? + vinyl alcohol; Acetivibrio thermocellus, Cellvibrio japonicus [Topakas 2010]
- methyl beta-D-glucopyranoside + vinyl acetate -> methyl 3-O-acetyl-beta-D-glucopyranoside + vinyl alcohol (yield is 56.4%); Trichoderma reesei [Kremnicky 2004]
- methyl-beta-D-xylopyranoside + vinylacetate -> methyl-beta-D-xylopyranoside monoacetate + vinyl alcohol (transacetylation of methylxyloside in aqueous solution (40°C, pH 6, 25 mM methyl-beta-D-xylopyranoside); product: analysis by thin-layer chromatography); Trichoderma reesei [Li 2008]
- monoacetin + H2O -> glycerol + acetate; Lactiplantibacillus plantarum [Oterholm 1972]
- O-acetyl-1,4-beta-xylooligosaccharide + H2O => 1,4-beta-xylooligosaccharide + acetic acid; Schizophyllum commune, Streptomyces olivochromogenes [Biely 1988, Johnson 1988]
- O-acetyl-4-O-methyl-D-glucurono-D-xylan + H2O -> 4-O-methyl-D-glucurono-D-xylan + acetic acid; Aspergillus oryzae [Tenkanen 1995]
- O-acetyl-4-O-methyl-D-glucurono-D-xylan + H2O => 4-O-methyl-D-glucurono-D-xylan + acetic acid; Schizophyllum commune [Biely 1988]
- O-acetyl-galactoglucomannan + H2O -> ?; Aspergillus oryzae [Tenkanen 1995]
- p-nitrophenyl acetate + H2O -> p-nitrophenol + acetate; Aspergillus niger, Bacillus pumilus, Bos taurus, Candida bororiensis, Nocardia sp., Nocardia sp. LSU 169, Streptomyces lividans, Orpinomyces sp., Acinetobacter sp., Acinetobacter sp. CGMCC 0789 [Kormelink 1993, Degrassi 1998, Arav 1987, Bucholtz 1976, Eubanks 1974, Dupont 1996, Blum 1999, Linden 1994, Qian 2004]
- p-nitrophenyl acetate + H2O -> p-nitrophenol + acetate (10 min, 50°C, pH 6.5); Streptomyces sp. [Chungool 2008]
- p-nitrophenyl acetate + H2O -> p-nitrophenol + acetate (EST1, pH 7.4, 20°C, 0.5% (w/v) Triton X-100, 0.125% (w/v) Arabic gum; product: spectrophotometry, 400 nm); Kluyveromyces marxianus [Monti 2008]
- p-nitrophenyl butyrate + H2O -> p-nitrophenol + butyrate; Acinetobacter sp. [Qian 2004]
- p-nitrophenyl decanoate + H2O -> p-nitrophenol + decanoate; Acinetobacter sp. [Qian 2004]
- p-nitrophenyl hexanoate + H2O -> p-nitrophenol + hexanoate; Acinetobacter sp., Acinetobacter sp. CGMCC 0789 [Qian 2004]
- p-nitrophenyl laurate + H2O -> p-nitrophenol + laurate; Acinetobacter sp., Acinetobacter sp. CGMCC 0789 [Qian 2004]
- p-nitrophenyl propionate + H2O -> p-nitrophenol + propionate; Acinetobacter sp., Acinetobacter sp. CGMCC 0789 [Qian 2004]
- penta-O-acetyl-alpha-D-glucose + H2O -> ? (complete and regioselective removal of primary acetyl-group in 6-position); Citrus sinensis [Pasta 2004]
- phenyl acetate + H2O -> phenol + acetate; Rhodococcus sp., Rhodococcus sp. H1 [Zhu 2003]
- phenyl acetate + H2O -> phenol + acetate (sucrose density gradient cell fractions from Hep-G2 and RINm5F cells, pH 8, 3 min, 1 mM CaCl2 or 5 mM EDTA; product: spectrophotometry, absorbance at 270 nm); Homo sapiens [Ilhan 2008]
- poly(vinylacetate) + H2O -> ? + acetate; Pseudomonas putida [Millar 2017]
- polygalacturonan + H2O -> ?; Populus trichocarpa [Gou 2012]
- potato pectin + H2O -> ? + acetate; Populus trichocarpa [Gou 2012]
- racemic 1-phenylethyl acetate + H2O -> (1R)-phenylethanol + (1S)-phenylethanol + acetate; Pseudomonas putida [Millar 2017]
- sugar beet pectin + H2O -> ? + acetate (highest activity); Populus trichocarpa [Gou 2012]
- tert-butyl acetate + H2O -> 2-methylpropane + acetate; Sinorhizobium meliloti [Oh 2016]
- tobacco hemicellulose + H2O -> ? (lowest activity); Populus trichocarpa [Gou 2012]
- triacetin + H2O -> ? (EST1, pH 8, 20°C, 0.5% (w/v) Triton X-100, 0.125% (w/v) Arabic gum; product: titration assay); Kluyveromyces marxianus [Monti 2008]
- triacetine + H2O -> ?; Cichorium intybus [Thonar 2006]
- tributyrin + H2O -> ?; Escherichia coli [Kobayashi 2010]
- tributyrin + H2O -> ? (EST1, pH 8, 20°C, 0.5% (w/v) Triton X-100, 0.125% (w/v) Arabic gum; product: titration assay); Kluyveromyces marxianus [Monti 2008]
- tripropionin + H2O -> ?; Lactiplantibacillus plantarum [Oterholm 1972]
- xanthan + H2O -> ? (the enzyme removes 57% of all acetyl groups present in xanthan after a 72 h incubation which corresponds to the removal of about 70% of all acetyl groups positioned on the inner mannose unit); Thermothelomyces thermophilus, Thermothelomyces thermophilus C1 [Kool 2014]
- xylobiose + vinyl acetate -> ? + vinyl alcohol; Acetivibrio thermocellus, Cellvibrio japonicus [Topakas 2010]
- xylose tetraacetate + H2O -> ?; Bacillus pumilus, Orpinomyces sp. [Degrassi 1998, Blum 1999]

Metals and ions:
- 10 mM Ca2+, Co2+, Mg2+ or Mn2+ without any affect on acetyl esterase activity; Streptomyces sp. [Chungool 2008]
- not influenced by Mg2+; Pseudomonas sp. [Ju 2012]
- Ag+ (stimulation); Acinetobacter sp. [Qian 2004]
- Ba2+ (stimulation); Acinetobacter sp. [Qian 2004]
- Ca2+ (106.21% activity at 0.5 mM); Escherichia coli [Wu 2017]
- Ca2+ (121.2% activity at 2 mM); Pseudomonas sp. [Ju 2012]
- Ca2+ (contains calcium); Talaromyces pinophilus [Watanabe 2015]
- Ca2+ (up to 150% stimulation); Acinetobacter sp. [Qian 2004]
- Co2+ (105.61% activity at 0.5 mM); Escherichia coli [Wu 2017]
- Co2+ (stimulation); Acinetobacter sp. [Qian 2004]
- Cu+ (activates); Eleusine coracana [Latha 2007]
- Cu2+ (activates); Eleusine coracana [Latha 2007]
- Fe2+ (121.2% activity at 2 mM); Pseudomonas sp. [Ju 2012]
- Fe3+ (110.3% activity at 2 mM); Pseudomonas sp. [Ju 2012]
- Fe3+ (activates); Eleusine coracana [Latha 2007]
- Hg2+ (activates); Eleusine coracana [Latha 2007]
- Li+ (112.8% activity at 2 mM); Pseudomonas sp. [Ju 2012]
- Mg2+ (stimulation); Acinetobacter sp. [Qian 2004]
- Mn2+ (136.8% activity at 2 mM); Pseudomonas sp. [Ju 2012]
- Mn2+ (stimulation); Acinetobacter sp. [Qian 2004]
- Ni2+ (110.32% activity at 0.5 mM); Escherichia coli [Wu 2017]
- Pb2+ (stimulation); Acinetobacter sp. [Qian 2004]
- Zn2+ (103.63% activity at 0.5 mM); Escherichia coli [Wu 2017]
- Zn2+ (137.1% activity at 2 mM); Pseudomonas sp. [Ju 2012]

Activators (+):
- no influence on activity on 4-nitrophenyl acetate as substrate by L-arabinose, mannose, lactose; Trichoderma reesei [Li 2008]
- not influenced by olive oil, methyl acetate and Tween-80; Pseudomonas sp. [Ju 2012]
- rates of hydrolysis of 4-nitrophenyl acetate by the purified Aes1 are inhibited by low concentrations (1.0 to 5.0 mM) but significantly enhanced by high concentrations (10.0 to 500 mM) of D-xylose; Trichoderma reesei [Li 2008]
- sodium acetate at concentrations below 100 mM does not inhibit the hydrolysis, higher concentrations inhibit the reactions; Trichoderma reesei [Li 2008]
- using 4-nitrophenyl acetate as substrate the activity of the recombinant enzyme is enhanced by D-xylose, D-glucose, cellobiose, D-galactose, and xylooligosaccharides but not by arabinose, mannose, or lactose; Trichoderma reesei [Li 2008]
- benzethonium chloride (i.e. (diisobutyl phenoxyethoxyethyl) dimethyl benzylammonium chloride, up to 2.5fold enhancement of activity); Acinetobacter sp. [Qian 2004]
- bis(2-ethylhexyl) sodium sulfosuccinate (138% of initial activity); Acinetobacter sp. [Qian 2004]
- bis(octadecyl) ammonium chloride (246% of initial activity); Acinetobacter sp. [Qian 2004]
- cellobiose (enhanced activity with 4-nitrophenyl acetate as substrate); Trichoderma reesei [Li 2008]
- cetyltrimethyl ammonium bromide (184% of initial activity); Acinetobacter sp. [Qian 2004]
- Citric acid; Eleusine coracana [Latha 2007]
- D-galactose (enhanced activity with 4-nitrophenyl acetate as substrate); Trichoderma reesei [Li 2008]
- D-glucose (1% (w/v), enhanced activity with 4-nitrophenyl acetate as substrate); Trichoderma reesei [Li 2008]
- D-xylose (at high concentrations of 10-500 mM, enhanced activity with 4-nitrophenyl acetate as substrate); Trichoderma reesei [Li 2008]
- EDTA; Eleusine coracana [Latha 2007]
- Mandelic acid (110% activity at 0.5 mM); Pseudomonas sp. [Ju 2012]
- xylooligosaccharide (50 mM, enhanced activity with 4-nitrophenyl acetate as substrate); Trichoderma reesei [Li 2008]

Inhibitors (-):
- 10 mM ethylmethylaminopropyl carbodiimide or iodacetamide without effect on acetyl esterase activity; Streptomyces sp. [Chungool 2008]
- no inhibition by 4-chloromercuribenzoate, thiamethoxam, malathion and methyl-parathion; Vitis vinifera [Orasmo 2007]
- no inhibition by iodoacetamide; Eleusine coracana [Latha 2007]
- rates of hydrolysis of 4-nitrophenyl acetate by the purified Aes1 are inhibited by low concentrations (1.0 to 5.0 mM) but significantly enhanced by high concentrations (10.0 to 500 mM) of D-xylose; Trichoderma reesei [Li 2008]
- 2-butanol; Nocardia sp. [Eubanks 1974]
- Al3+; Eleusine coracana [Latha 2007]
- Ba2+; Eleusine coracana [Latha 2007]
- Ca2+; Eleusine coracana [Latha 2007]
- Ca2+ (10 mM, 92% residual activity, EST1, p-nitrophenyl acetate as substrate); Kluyveromyces marxianus [Monti 2008]
- Co2+; Eleusine coracana [Latha 2007]
- Co2+ (10 mM, 56% residual activity, EST1, p-nitrophenyl acetate as substrate); Kluyveromyces marxianus [Monti 2008]
- Co2+ (complete inhibition at 2 mM); Pseudomonas sp. [Ju 2012]
- Cu2+; Bacillus pumilus, Acinetobacter sp. [Degrassi 1998, Qian 2004]
- Cu2+ (2.2% residual activity at 2 mM); Pseudomonas sp. [Ju 2012]
- Cu2+ (acetyl esterase activity); Streptomyces sp. [Chungool 2008]
- Cu2+ (complete inhibition, 10 mM, EST1, p-nitrophenyl acetate as substrate); Kluyveromyces marxianus [Monti 2008]
- D-xylose (at low concentrations of 1-5 mM, altered activity with 4-nitrophenyl acetate as substrate); Trichoderma reesei [Li 2008]
- diisopropyl fluorophosphate; Candida bororiensis [Bucholtz 1976]
- dimethylarsinic acid (binding mechanism); Rhodococcus sp. [Zhu 2003]
- EDTA (metal-chelating reduces enzymatic activity by ca. 33%); Homo sapiens [Ilhan 2008]
- EDTA (strong inhibitor, 10 mM, 18% residual activity, EST1, p-nitrophenyl acetate as substrate); Kluyveromyces marxianus [Monti 2008]
- eserine (competitive, complete inhibition at 25 mM); Eleusine coracana [Latha 2007]
- ethyl acetate (85.29% residual activity at 0.5 mM); Pseudomonas sp. [Ju 2012]
- Fe2+; Bacillus pumilus [Degrassi 1998]
- Fe2+ (0.1 mM, 70% residual activity, EST1, p-nitrophenyl acetate as substrate); Kluyveromyces marxianus [Monti 2008]
- Fe2+ (77.86% residual activity at 2 mM); Escherichia coli [Wu 2017]
- Fe3+; Acinetobacter sp. [Qian 2004]
- Fe3+ (0.1 mM, 93% residual activity, EST1, p-nitrophenyl acetate as substrate); Kluyveromyces marxianus [Monti 2008]
- Fe3+ (77.37% residual activity at 2 mM); Escherichia coli [Wu 2017]
- Hg2+ (strong inhibitor, 0.1 mM, acetyl esterase activity); Streptomyces sp. [Chungool 2008]
- Hg2+ (strong inhibitor, 10 mM, 9% residual activity, EST1, p-nitrophenyl acetate as substrate); Kluyveromyces marxianus [Monti 2008]
- K+ (10 mM, 70% residual activity, EST1, p-nitrophenyl acetate as substrate); Kluyveromyces marxianus [Monti 2008]
- K+ (79.8% residual activity at 2 mM); Escherichia coli [Wu 2017]
- Mg2+; Eleusine coracana [Latha 2007]
- Mg2+ (10 mM, 80% residual activity, EST1, p-nitrophenyl acetate as substrate); Kluyveromyces marxianus [Monti 2008]
- Mg2+ (67.81% residual activity at 2 mM); Escherichia coli [Wu 2017]
- Mn2+; Eleusine coracana [Latha 2007]
- Mn2+ (10 mM, 60% residual activity, EST1, p-nitrophenyl acetate as substrate); Kluyveromyces marxianus [Monti 2008]
- N-ethylmaleimide; Candida bororiensis [Bucholtz 1976]
- Ni2+; Eleusine coracana [Latha 2007]
- O-Ethyl-S-phenyl phosphoramidothiolate; Antheraea polyphemus [Vogt 1985]
- p-hydroxymercuribenzoate; Candida bororiensis [Bucholtz 1976]
- paraoxon (competitive irreversible inhibitor); Thermotoga maritima [Levisson 2012]
- Pb(NO3)2; Aspergillus niger [Kormelink 1993]
- PCMB (complete inhibition at 25 mM); Eleusine coracana [Latha 2007]
- phenyl methylsulfonyl fluoride (10 mM, 50% decreased acetyl esterase activity); Streptomyces sp. [Chungool 2008]
- phenylmethylsulfonyl fluoride (competitive irreversible inhibitor); Thermotoga maritima [Levisson 2012]
- Primary alcohols; Nocardia sp. [Eubanks 1974]
- SDS (complete inhibition, 1% (w/v), short-term incubation, EST1, p-nitrophenyl acetate as substrate); Kluyveromyces marxianus [Monti 2008]
- Sn2+ (0.1 mM, 93% residual activity, EST1, p-nitrophenyl acetate as substrate); Kluyveromyces marxianus [Monti 2008]
- Sodium acetate (at concentrations higher than 100 mM); Trichoderma reesei [Li 2008]
- Trifluorotetradecanone; Antheraea polyphemus [Vogt 1985]
- Zn2+; Bacillus pumilus, Eleusine coracana [Degrassi 1998, Latha 2007]
- Zn2+ (acetyl esterase activity); Streptomyces sp. [Chungool 2008]
- Zn2+ (complete inhibition, 10 mM, EST1, p-nitrophenyl acetate as substrate); Kluyveromyces marxianus [Monti 2008]

Enzyme: EC 3.1.1.6: acetylesterase.

References:
[Egana 1996] Egana, L.; Gutierrez, R.; Caputo, V.; Peirano, A.; Steiner, J.; Eyzaguirre, J. Purification and characterization of two acetyl xylan esterases from Penicillium purpurogenum (1996), Biotechnol. Appl. Biochem., 24, 33-39.
[Kormelink 1993] Kormelink, F.J.M.; Lefebvre, B.; Strozyk, F.; Voragen, A.G.J. Purification and characterization of an acetyl xylan esterase from Aspergillus niger (1993), J. Biotechnol., 27, 267-282.
[Degrassi 1998] Degrassi, G.; Okeke, B.C.; Bruschi, C.V.; Venturi, V. Purification and characterization of an acetyl xylan esterase from Bacillus pumilus (1998), Appl. Environ. Microbiol., 64, 789-792.
[McDermid 1990] McDermid, K.P.; Forsberg, C.W.; MacKenzie, C.R. Purification and properties of an acetylxylan esterase from Fibrobacter succinogenes S85 (1990), Appl. Environ. Microbiol., 56, 3805-3810.
[Lee 1987] Lee, H.; To, R.J.B.; Latta, R.K.; Biely, P.; Schneider, H. Some properties of extracellular acetylxylan esterase produced by the yeast Rhodotorula mucilaginosa (1987), Appl. Environ. Microbiol., 53, 2831-2834.
[Biely 1988] Biely, P.; MacKenzie, C.R.; Schneider, H. Acetylxylan esterase of Schizophyllum commune (1988), Methods Enzymol., 160, 700-707.
[Johnson 1988] Johnson, K.G.; Fontana, J.D.; MacKenzie, C.R. Measurement of acetylxylan esterase in Streptomyces (1988), Methods Enzymol., 160, 551-560.
[Matern 1983] Matern, U. Acylhydrolases from parsley (Petroselinum hortense). Relative distribution and properties of four esterases hydrolyzing malonic acid hemiesters of flavonoid glucosides (1983), Arch. Biochem. Biophys., 224, 261-271.
[Poutanen 1988] Poutanen, K.; Sundberg, M. An acetyl esterase of Trichoderma reesei and its role in the hydrolysis of acetyl xylans (1988), Appl. Microbiol. Biotechnol., 28, 419-424.
[Arav 1987] Arav, R.; Rimon, S. Purification and characterization of acetyl esterase from bull testes (1987), Biochim. Biophys. Acta, 916, 313-320.
[Vogt 1985] Vogt, R.G.; Riddiford, L.M.; Prestwich, G.D. Kinetic properties of a sex pheromone-degrading enzyme: the sensillar esterase of Antheraea polyphemus (1985), Proc. Natl. Acad. Sci. USA, 82, 8827-8831.
[Schoebel 1980] Schoebel, B.; Pollmann, W. Isolierung und Charakterisierung einer Acetylester-Hydrolase aus Aspergillus niger (1980), Z. Naturforsch. C, 35, 696-698.
[Bucholtz 1976] Bucholtz, M.L.; Light, R.J. Hydrolysis of 13-sophorosyloxydocosanoic acid esters by acetyl- and carboxylesterases isolated from Candida bororiensis (1976), J. Biol. Chem., 251, 431-437.
[Eubanks 1974] Eubanks, E.F.; Forney, F.W.; Larson, A.D. Purification and characterization of the nocardial acetylesterase involved in 2-butanone degradation (1974), J. Bacteriol., 120, 1133-1143.
[Oterholm 1972] Oterholm, A.; Witter, L.D.; Ordal, Z.J. Purification and properties of an acetyl ester hydrolase (acetylesterase) from Lactobacillus plantarum (1972), J. Dairy Sci., 55, 8-13.
[Dupont 1996] Dupont, C.; Daigneault, N.; Shareck, F.; Morosoli, R.; Kluepfel, D. Purification and characterization of an acetyl xylan esterase produced by Streptomyces lividans (1996), Biochem. J., 319, 881-886.
[Tenkanen 1995] Tenkanen, M.; Thornton, J.; Viikari, L. An acetylglucomannan esterase of Aspergillus oryzae; purification, characterization and role in the hydrolysis of O-acetyl-galactoglucomannan (1995), J. Biotechnol., 42, 197-206.
[Blum 1999] Blum, D.L.; Li, X.L.; Chen, H.; Ljungdahl, L.G. Characterization of an acetyl xylan esterase from the anaerobic fungus Orpinomyces sp. strain PC-2 (1999), Appl. Environ. Microbiol., 65, 3990-3995.
[Linden 1994] Linden, J.; Samara, M.; Decker, S.; Johnson, E.; Boyer, M.; Pecs, M.; Adney, W.; Himmel, M. Purification and characterization of an acetyl esterase from Aspergillus niger (1994), Appl. Biochem. Biotechnol., 45, 383-393.
[Altaner 2003] Altaner, C.; Saake, B.; Puls, J. Specificity of an Aspergillus niger esterase deacetylating cellulose acetate (2003), Cellulose, 10, 85-95.
[Zhu 2003] Zhu, X.; Larsen, N.A.; Basran, A.; Bruce, N.C.; Wilson, I.A. Observation of an arsenic adduct in an acetyl esterase crystal structure (2003), J. Biol. Chem., 278, 2008-2014.
[Lin 2000] Lin, X.Q.; Chouljenko, V.N.; Kousoulas, K.G.; Storz, J. Temperature-sensitive acetylesterase activity of haemagglutinin-esterase specified by respiratory bovine coronaviruses (2000), J. Med. Microbiol., 49, 1119-1127.
[Basaran 2000] Basaran, P.; Hang, Y.D. Purification and characterization of acetyl esterase from Candida guilliermondii (2000), Lett. Appl. Microbiol., 30, 167-171.
[Dubey 2003] Dubey, V.S.; Bhalla, R.; Luthra, R. An esterase is involved in geraniol production during palmarosa inflorescence development (2003), Phytochemistry, 63, 257-264.
[Pasta 2004] Pasta, P.; Verga, R.; Zambianchi, F.; Daminati, M. Acetyl esterase from Mediterranean oranges: Partial purification, immobilization and biotransformations (2004), Biocatal. Biotransform., 22, 221-224.
[Thonar 2006] Thonar, C.; Liners, F.; Van Cutsem, P. Polymorphism and modulation of cell wall esterase enzyme activities in the chicory root during the growing season (2006), J. Exp. Bot., 57, 81-89.
[Qian 2004] Qian, J.H.; Xu, J.H. Catalytic performance of a highly enantioselective (R)-ester hydrolase from a new isolate Acinetobacter sp. CGMCC 0789 (2004), J. Mol. Catal. B, 27, 227-232.
[Kremnicky 2004] Kremnicky, L.; Mastihuba, V.; Cote, G.L. Trichoderma reesei acetyl esterase catalyzes transesterification in water (2004), J. Mol. Catal. B, 30, 229-239.
[Orasmo 2007] Orasmo, G.R.; Oliveira-Collet, S.A.; Lapenta, A.S.; de Fatima P. S. Machado, M. Biochemical and genetic polymorphisms for carboxylesterase and acetylesterase in grape clones of Vitis vinifera L. (Vitaceae) cultivars (2007), Biochem. Genet., 45, 663-670.
[Latha 2007] Latha, G.M.; Muralikrishna, G. Purification and partial characterization of acetic acid esterase from malted finger millet (Eleusine coracana, Indaf-15) (2007), J. Agric. Food Chem., 55, 895-902.
[Li 2008] Li, X.L.; Skory, C.D.; Cotta, M.A.; Puchart, V.; Biely, P. Novel family of carbohydrate esterases, based on identification of the Hypocrea jecorina acetyl esterase gene (2008), Appl. Environ. Microbiol., 74, 7482-7489.
[Ilhan 2008] Ilhan, A.; Gartner, W.; Nabokikh, A.; Daneva, T.; Majdic, O.; Cohen, G.; Boehmig, G.A.; Base, W.; Hoerl, W.H.; Wagner, L. Localization and characterization of the novel protein encoded by C20orf3 (2008), Biochem. J., 414, 485-495.
[Kurita 2008] Kurita, O. Increase of acetate ester-hydrolyzing esterase activity in mixed cultures of Saccharomyces cerevisiae and Pichia anomala (2008), J. Appl. Microbiol., 104, 1051-1058.
[Monti 2008] Monti, D.; Ferrandi, E.E.; Righi, M.; Romano, D.; Molinari, F. Purification and characterization of the enantioselective esterase from Kluyveromyces marxianus CBS 1553 (2008), J. Biotechnol., 133, 65-72.
[Chungool 2008] Chungool, W.; Thongkam, W.; Raweesri, P.; Thamchaipenet, A.; Pinphanichakarn, P. Production, purification, and characterization of acetyl esterase from Streptomyces sp. PC22 and its action in cooperation with xylanolytic enzymes on xylan degradation (2008), World J. Microbiol. Biotechnol., 24, 549-556.
[Topakas 2010] Topakas, E.; Kyriakopoulos, S.; Biely, P.; Hirsch, J.; Vafiadi, C.; Christakopoulos, P. Carbohydrate esterases of family 2 are 6-O-deacetylases (2010), FEBS Lett., 584, 543-548.
[Kobayashi 2010] Kobayashi, R.; Hirano, N.; Kanaya, S.; Saito, I.; Haruki, M. Enhancement of the enzymatic activity of Escherichia coli acetyl esterase by random mutagenesis (2010), J. Mol. Catal. B, 67, 155-161.
[Biely 2014] Biely, P.; Cziszarova, M.; Agger, J.W.; Li, X.L.; Puchart, V.; Vrsanska, M.; Eijsink, V.G.; Westereng, B. Trichoderma reesei CE16 acetyl esterase and its role in enzymatic degradation of acetylated hemicellulose (2014), Biochim. Biophys. Acta, 1840, 516-525.
[Ju 2012] Ju, X.; Yu, H.; Pan, J.; Xu, J. Improved production of Pseudomonas sp. ECU1011 acetyl esterase by medium design and fed-batch fermentation (2012), Bioprocess Biosyst. Eng., 35, 323-331.
[Kool 2014] Kool, M.M.; Schols, H.A.; Wagenknecht, M.; Hinz, S.W.; Moerschbacher, B.M.; Gruppen, H. Characterization of an acetyl esterase from Myceliophthora thermophila C1 able to deacetylate xanthan (2014), Carbohydr. Polym., 111, 222-229.
[Gou 2012] Gou, J.Y.; Miller, L.M.; Hou, G.; Yu, X.H.; Chen, X.Y.; Liu, C.J. Acetylesterase-mediated deacetylation of pectin impairs cell elongation, pollen germination, and plant reproduction (2012), Plant Cell, 24, 50-65.
[Zhou 2014] Zhou, W.; Liu, X.; Ye, L.; Feng, M.; Zhou, P.; Shi, X. The biotransformation of astragalosides by a novel acetyl esterase from Absidia corymbifera AS2 (2014), Process Biochem., 49, 1464-1471.
[Levisson 2012] Levisson, M.; Han, G.W.; Deller, M.C.; Xu, Q.; Biely, P.; Hendriks, S.; Ten Eyck, L.F.; Flensburg, C.; Roversi, P.; Miller, M.D.; McMullan, D.; von Delft, F.; Kreusch, A.; Deacon, A.M.; van der Oost, J.; Lesley, S.A.; Elsliger, M.A.; Kengen, S.W.; Wilson, I.A. Functional and structural characterization of a thermostable acetyl esterase from Thermotoga maritima (2012), Proteins, 80, 1545-1559.
[Puchart 2015] Puchart, V.; Berrin, J.G.; Haon, M.; Biely, P. A unique CE16 acetyl esterase from Podospora anserina active on polymeric xylan (2015), Appl. Microbiol. Biotechnol., 99, 10515-10526 .
[Millar 2017] Millar, R.; Rahmanpour, R.; Yuan, E.W.J.; White, C.; Bugg, T.D.H. Esterase EstK from Pseudomonas putida mt-2 An enantioselective acetylesterase with activity for deacetylation of xylan and poly(vinylacetate) (2017), Biotechnol. Appl. Biochem., 64, 803-809 .
[Oh 2018] Oh, C.; Ryu, B.; Yoo, W.; Nguyen, D.; Kim, T.; Ha, S.; Doohun Kim, T.; Kim, K. Identification and crystallographic analysis of a new carbohydrate acetylesterase (SmAcE1) from Sinorhizobium meliloti (2018), Crystals, 8, 12 .
[Watanabe 2015] Watanabe, M.; Fukada, H.; Inoue, H.; Ishikawa, K. Crystal structure of an acetylesterase from Talaromyces cellulolyticus and the importance of a disulfide bond near the active site (2015), FEBS Lett., 589, 1200-1206 .
[Oh 2016] Oh, C.; Ryu, B.H.; An, D.R.; Nguyen, D.D.; Yoo, W.; Kim, T.; Ngo, T.D.; Kim, H.S.; Kim, K.K.; Kim, T.D. Structural and biochemical characterization of an octameric carbohydrate acetylesterase from Sinorhizobium meliloti (2016), FEBS Lett., 590, 1242-1252 .
[Wu 2017] Wu, Z.; Chen, J.; Zhang, Z.; Ma, L.; Xu, T.; Yu, H.; Zhang, Q.; Chen, Y. Development of Escherichia coli strain with enhanced enzymatic activity of acetyl esterase using a strategy of tandem repetitive promoters (2017), Waste Biomass Valor., 8, 2339-2348 .